# DENN domain-containing protein 1
KEGG ortholog K20160
Symbol: DENND1

## Functional classification
  KEGG Orthology (KO) > Brite Hierarchies > Protein families: genetic information processing > Membrane trafficking
  Membrane trafficking > Protein recycling > Rab GTPases and associated proteins > Other Rab GTPase associated proteins

## Genes in model organisms
  Homo sapiens (human): DENND1B, DENND1A, DENND1C
  Mus musculus (house mouse): Dennd1a, Dennd1b, Dennd1c
  Drosophila melanogaster (fruit fly): CG18659
  Caenorhabditis elegans (nematode): rme-4
  Rattus norvegicus (rat): Dennd1b, Dennd1a, Dennd1c
  Danio rerio (zebrafish): dennd1c, dennd1a, dennd1b

## Cross-references
  GO: 0005085

## References
  Marat AL and McPherson PS. The connecdenn family, Rab35 guanine nucleotide exchange factors interfacing with the clathrin machinery. J Biol Chem 285:10627-37 (2010) doi:10.1074/jbc.M109.050930
